Selenoamino acid metabolism in Plasmodium knowlesi strain H
Subsystem of iAM_Pk459, a genome-scale metabolic model of Plasmodium knowlesi strain H. It holds 3 reactions and 1 gene.
The model file names no subsystems; reactions are grouped by the subsystem or pathway that their identifiers have in BiGG, VMH, KEGG or MetaCyc, so a group may be only a fragment of its pathway.

1. Selenocysteine lyase
   Pyridoxine 5'-phosphate + Selenocysteine => L-Alanine + H+ + Pyridoxal 5'-phosphate + Selenide  (cytosol)

2. Selenophosphate synthase, EC 2.7.9.3
   ATP + H2O + Selenide => AMP + Phosphate + Selenophosphate  (cytosol)
   Genes: PKNH_0708400

3. Selenocysteine lyase (nadph)
   NADPH + Selenocysteine => L-Alanine + NADP+ + Selenide  (cytosol)